Reaction: 1H-imidazole + p-(dimethylamino)cinnamate = p-(dimethylamino)cinnamoylimidazole + H2O
Mass and charge balanced.

The same reaction in each source database:
- SABIO-RK: H2O + p-(dimethylamino)cinnamoylimidazole = Imidazole + p-(dimethylamino)cinnamate

Names: aldehyde dehydrogenase (NAD(+))
EC numbers: 1.2.1.3 (aldehyde dehydrogenase (NAD(+)))
Source identifiers: SABIO-RK 11489
MetaNetX MNXR130541
